MNXR206119: reaction in the MetaNetX namespace

Reaction: 2 S-adenosyl-L-homocysteine + rosuvastatin + O2 + NADPH = 2 S-adenosyl-L-methionine + N-desmethyl-rosuvastatin + NADP(+) + H2O2
Not balanced or not checked.

The same reaction in each source database:
- VMH NDERSVhc: 2 S-Adenosyl-L-homocysteine + O2 + h + Nicotinamide adenine dinucleotide phosphate - reduced + rosuvastatin => 2 S-Adenosyl-L-methionine + Nicotinamide adenine dinucleotide phosphate + Hydrogen peroxide + N-desmethyl-rosuvastatin
